Automatic matches of the figure's words to Homo sapiens gene names (unchecked): TYMP, CYP2C9, MAP2K1, CYP2C19, MAP2K2, FGFR2, VEGFA, SOD1, FGFR1, IL1B, IL10, AKT1, TNF, IL2, CREB1, GSK3B, IGF1, PTEN, MAPK1, IL6, KRAS, INS

Caption: KEGG pathway enrichment analysis of EMO against depression. (A) The top 10 KEGG pathways are presented in the bubble chart. The X-axis represents the rich factor, bubble size represents the count of targets enriched in terms and the color represents the p value. (B) The PPI network of targets involved in the PI3K-Akt signaling pathway. (C) KEGG pathway-target network diagram of EMO treatment of depression. Red nodes represent target proteins and blue diamond nodes represent enriched KEGG pathways.
Paper: Mechanistic insights into the anti-depressant effect of emodin: an integrated systems pharmacology study and experimental validation. Peng Zeng, et al. Aging (Albany NY). 2021 Jun 15;13(11):15078-15099. PMC8221295, F6
Pathway figure: Mechanistic insights into the anti-depressant effect of emodin: an integrated systems pharmacology study and experimental validation
